# HOXD9
Organism: Homo sapiens
Identifier: P28356
Protein name: Homeobox protein Hox-D9

Regulation collected from pathway and interaction resources:
HMGB1 (High mobility group protein B1) activates HOXD9 [HPRD, SIGNOR, Wang; PMID 8890171]
HOXD9 (Homeobox protein Hox-D9) induces transcription of HOXD9 [ExTRI, RegNetwork, TRED, TRRUST, DoRothEA confidence A; PMID 7926763, 9324017]
EZH2 (Histone-lysine N-methyltransferase EZH2) induces transcription of HOXD9 [IntAct; PMID 25417162]
HOXD4 (Homeobox protein Hox-D4) induces transcription of HOXD9 [GOA; PMID 1756725]

Intercellular roles and location: intracellular